RHEA:54320: Delta(7)-sterol 5(6)-desaturase

Enzyme classification: EC 1.14.19.20, Delta(7)-sterol 5(6)-desaturase
Equation: a Delta(7)-sterol + 2 Fe(II)-[cytochrome b5] + O2 + 2 H(+) = a Delta(5),Delta(7)-sterol + 2 Fe(III)-[cytochrome b5] + 2 H2O
Left side:
- a Delta(7)-sterol [Δ7-sterol]: CHEBI:138130; formula C19H29OR, charge 0; SMILES *C1CCC2C3=CCC4CC(O)CCC4(C)C3CCC12C
- O2 [dioxygen]: CHEBI:15379; formula O2, charge 0; SMILES O=O
- 2 x Fe(II)-[cytochrome b5]: GENERIC:10438; reactive part Fe(2+) (CHEBI:29033)
- 2 x H(+) [hydron]: CHEBI:15378; formula H, charge 1; SMILES [H+]
Right side:
- a Delta(5),Delta(7)-sterol [Δ5,Δ7-sterol]: CHEBI:138131; formula C19H27OR, charge 0; SMILES *C1CCC2C3=CC=C4CC(O)CCC4(C)C3CCC12C
- 2 x Fe(III)-[cytochrome b5]: GENERIC:10439; reactive part Fe(3+) (CHEBI:29034)
- 2 x H2O [water]: CHEBI:15377; formula H2O, charge 0; SMILES O
Reaction SMILES (left to right): *C1CCC2C3=CCC4CC(O)CCC4(C)C3CCC12C.[Fe+2].[Fe+2].O=O.[H+].[H+]>>*C1CCC2C3=CC=C4CC(O)CCC4(C)C3CCC12C.[Fe+3].[Fe+3].[H]O[H].[H]O[H]
Status: approved, chemically balanced.
Gene Ontology function: GO:0050046 delta7-sterol 5(6)-desaturase activity
Cross-references: MetaCyc RXN-16378
General form of 2 reaction(s):
- lathosterol + 2 Fe(II)-[cytochrome b5] + O2 + 2 H(+) = 7-dehydrocholesterol + 2 Fe(III)-[cytochrome b5] + 2 H2O (RHEA:46556)
- episterol + 2 Fe(II)-[cytochrome b5] + O2 + 2 H(+) = 5-dehydroepisterol + 2 Fe(III)-[cytochrome b5] + 2 H2O (RHEA:46560)

Enzymes curated in Swiss-Prot (13 proteins, 12 organisms):
- Arabidopsis thaliana (Mouse-ear cress): STE1, Delta(7)-sterol-C5(6)-desaturase 1 (Q39208; experimental; PMID:10651635, PMID:8919915, PMID:9927639); HDF7, Putative Delta(7)-sterol-C5(6)-desaturase 2 (Q9M883; by similarity)
- Homo sapiens (Human): SC5D, Lathosterol oxidase (O75845; physiological direction left-to-right; experimental; PMID:10786622, PMID:38297129)
- Rattus norvegicus (Rat): Sc5d, Lathosterol oxidase (Q9EQS5; physiological direction left-to-right; experimental; PMID:4019441, PMID:9056262)
- Candida albicans (Yeast): ERG3, Delta(7)-sterol 5(6)-desaturase (O93875; physiological direction left-to-right; curator inference; PMID:10433965)
- Candida albicans (strain SC5314 / ATCC MYA-2876) (Yeast): ERG3, Delta(7)-sterol 5(6)-desaturase ERG3 (Q59VG6; physiological direction left-to-right; curator inference; PMID:10433965)
- Candida dubliniensis (strain CD36 / ATCC MYA-646 / CBS 7987 / NCPF 3949 / NRRL Y-17841) (Yeast): ERG3, Delta(7)-sterol 5(6)-desaturase (Q8NJ57; by similarity)
- Candida glabrata (strain ATCC 2001 / BCRC 20586 / JCM 3761 / NBRC 0622 / NRRL Y-65 / CBS 138) (Yeast) (Nakaseomyces glabratus): ERG3, Delta(7)-sterol 5(6)-desaturase (P50860; by similarity)
- Eremothecium gossypii (strain ATCC 10895 / CBS 109.51 / FGSC 9923 / NRRL Y-1056) (Yeast) (Ashbya gossypii): ERG3, Delta(7)-sterol 5(6)-desaturase (Q754B9; by similarity)
- Leptosphaeria maculans (Blackleg fungus) (Phoma lingam): ERG3, Delta(7)-sterol 5(6)-desaturase (Q8J207; by similarity)
- Mus musculus (Mouse): Sc5d, Lathosterol oxidase (O88822; physiological direction left-to-right; by similarity)
- Neurospora crassa (strain ATCC 24698 / 74-OR23-1A / CBS 708.71 / DSM 1257 / FGSC 987): NCU06207, Probable Delta(7)-sterol 5(6)-desaturase (Q7SBB6; by similarity)
- Nicotiana tabacum (Common tobacco): Delta(7)-sterol-C5(6)-desaturase (Q9ZT29; by similarity)

Literature: PMID:22982564, PMID:4019441, PMID:1864507, PMID:14189869, PMID:8561508, PMID:10651635, PMID:9056262, PMID:10786622
